# Scapulohumeroperoneal myopathy
KEGG disease H02721
Category: Nervous system disease; Musculoskeletal disease

Scapulohumeroperoneal myopathy (SHPM) is an autosomal dominant slowly progressive scapuloperoneal neuromuscular disorder. Clinical characteristics include mild lower facial weakness, foot drop due to foot eversion and dorsiflexion weakness, finger drop of digits 3 to 5, and selective muscle atrophy. A mutation in ACTA1, encoding skeletal muscle actin, has been reported.

Genes
  ACTA1 (actin alpha 1, skeletal muscle)

Pathways
  Cytoskeleton in muscle cells (hsa04820)

Networks
  Cytoskeleton in muscle cells (nt06539)

Classification
  Human diseases in ICD-11 classification > 08 Diseases of the nervous system > Diseases of neuromuscular junction or muscle > Primary disorders of muscles > 8C70  Muscular dystrophy
  Pathway-based classification of diseases > Cellular processes > nt06539  Cytoskeleton in muscle cells

Cross-references
  ICD-11: 8C70.Y
  OMIM: 616852

References
  Zukosky K et al. Association of a Novel ACTA1 Mutation With a Dominant Progressive Scapuloperoneal Myopathy in an Extended Family. JAMA Neurol 72:689-98 (2015) doi:10.1001/jamaneurol.2015.37
